MIR124-3: innate immunity interactions
Curated in InnateDB. Organism: Homo sapiens.

- EGR1 interacts with MIR124-3 (physical association; MIR124-3 dna). chromatin immunoprecipitation assay, lymphocyte, chronic myeloid leukemia cell line, PMID 20811575